Possible Homo sapiens genes, matched automatically to the figure's text: GABPA, NFE2L2, KEAP1, HMOX1, GPX4, COL9A3, DGCR2

Caption: Schematic diagram of ICA-mediated protective effects on chondrocytes. ICA suppressed the TNF-α and H2O2-induced inflammation, oxidative stress, and ferroptosis by activating the Nrf2/HO-1 signaling pathway.
Paper: Icariin protects vertebral endplate chondrocytes against apoptosis and degeneration via activating Nrf-2/HO-1 pathway. Yuandong Shao, et al. Front Pharmacol. 2022;13:937502. PMC9513224, F8
Pathway figure: Icariin protects vertebral endplate chondrocytes against apoptosis and degeneration via activating Nrf-2/HO-1 pathway
